# C1b-C2b:*-*:C1c+C4a-C2b+C4a; C1c-C2b:C5a-*:C1b+C1b-C1b+C2b
KEGG reaction class RC03367 (atom-type changes at the reaction centre, the different atoms and the matched atoms)

Substrate-product pairs
trans-2-Octenal / (S)-3-Acetyloctanal

Reactions
Pyruvate + trans-2-Octenal <=> (S)-3-Acetyloctanal + CO2 (R11141)

Pathways
Prodigiosin biosynthesis (rn00333)
Metabolic pathways (rn01100)
Biosynthesis of secondary metabolites (rn01110)

Orthologs
3-acetyloctanal synthase [EC:2.2.1.12] (K21428)
